Reaction: [Reduced NADPH---hemoprotein reductase] + O2 + ent-cassa-12,15-dien-2-one = [Oxidized NADPH---hemoprotein reductase] + ent-3beta-hydroxycassa-12,15-dien-2-one + H2O
Not balanced or not checked.

The same reaction in each source database:
- KEGG: ent-Cassa-12,15-dien-2-one + [Reduced NADPH---hemoprotein reductase] + Oxygen <=> ent-3beta-Hydroxycassa-12,15-dien-2-one + [Oxidized NADPH---hemoprotein reductase] + H2O

Names: ent-cassadiene hydroxylase
EC numbers: 1.14.14.69 (ent-cassadiene hydroxylase)
Source identifiers: KEGG R11984
MetaNetX MNXR163580
